Regulon: MtlR regulon
Species: Staphylococcus aureus subsp. aureus N315
Database: RegPrecise 3
Biological process: Mannitol utilization
Effector: MtlA, mannitol-specific enzyme IICB PTS component; HPr, phosphocarrier protein
Regulator family: BglG
Regulator locus tag: SA1961
Regulog: MtlR - Staphylococcaceae
Regulator type: Transcription factor
Regulation mode: activator
Size: 4 genes in 1 operons
Method: comparative genomics reconstruction; positions are relative to the first gene's start codon

Regulated operons:
Operon mtlF-mtlR-mtlA-mtlD
  Site: TTGTCACATTTATTTTGACAA at -104 (score 6.5)
  mtlF (SA1960): mannitol specific PTS system, IIBC component
  mtlR (SA1961): transcriptional activator of mannitol operon, BglG family
  mtlA (SA1962): mannitol specific PTS system, IIA component
  mtlD (SA1963): mannitol-1-phosphate 5-dehydrogenase
